GMP biosynthesis in Shewanella loihica (strain ATCC BAA-1088 / PV-4)

Class: Purine metabolism

Sub-pathway: GMP from XMP (L-Gln route)
Step 1 of 1: GMP synthase [glutamine-hydrolyzing], gene guaA (Shew_1298), UniProt A3QCH0, EC 6.3.5.2
  XMP + L-glutamine + ATP + H2O = GMP + L-glutamate + AMP + diphosphate + 2 H(+) [RHEA:11680]
  Function: Catalyzes the synthesis of GMP from XMP.
  Evidence for the pathway: by sequence model
